Biotransformation rule bt0174: 1,4-Dihydroxy-2-substituted -> intrasubstituent ring cleavage (EAWAG-BBD)

Aerobic Likelihood: Neutral
EAWAG-BBD Reaction(s):
- Homogentisate (Oc1ccc(O)c(CC([O-])=O)c1) + O2 => 4-Maleylacetoacetate ([O-]C(=O)CC(=O)CC(=O)\C=C/C([O-])=O) + H+; catalysed by homogentisate 1,2-dioxygenase (EC 1.13.11.5); reference: Fernandez-Canon JM, Penalva MA. J Biol Chem (1995) 270(36): 21199-205.
Comments:
The reaction assigned to this rule produces an enol product. This quickly spontaneously tautomerizes to the keto form, thus the keto form is shown in this rule. This rule is part of the hydroquinone ring cleavage super rule.
Similarities:
bt0008: vic-Dihydroxybenzenoid --> extradiol ring cleavage